Pathway: hydrogen sulfide biosynthesis
Organism: Actinobacillus succinogenes (strain ATCC 55618 / DSM 22257 / CCUG 43843 / 130Z)

Class: Sulfur metabolism

Sub-pathway: hydrogen sulfide from sulfite (NADPH route)
Step 1 of 1: Sulfite reductase [NADPH] hemoprotein beta-component, gene cysI (Asuc_1686), UniProt A6VPZ1, EC 1.8.1.2
  hydrogen sulfide + 3 NADP(+) + 3 H2O = sulfite + 3 NADPH + 4 H(+) [RHEA:13801]
  Cofactors: siroheme, [4Fe-4S] cluster
  Evidence for the pathway: by sequence model
